MNXR201823: reaction in the MetaNetX namespace

Reaction: 2 Na(+) [side 1] + butanoate [side 1] = 2 Na(+) [side 2] + butanoate [side 2]
Mass and charge balanced. Transport between compartments.

The same reaction in each source database:
- Rhea 72951: butanoate(out) + 2 Na(+)(out) = butanoate(in) + 2 Na(+)(in)
